Compound: Bicozamycin
KEGG compound C11259
Also called: Bicyclomycin

[Properties]
* Formula: C12H18N2O7
* Exact mass: 302.1114
* Mol weight: 302.28

[Cross-references]
* CAS: 38129-37-2
* PubChem: 13436
* KNApSAcK: C00018850
* PDB-CCD: BCM[PDBj]
* NIKKAJI: J19.369K
